Sco-GEM: Reactions with no subsystem (part 2 of 2)
Organism: Streptomyces coelicolor A3(2)
328 reactions and 171 genes.

reaction | equation | compartment | EC | gene rule | PMID
enoyl-[acyl-carrier-protein] reductase (NADPH) (iso-C14:0) | H+ + NADPH + trans-isoetradec-2-enoyl-[acyl-carrier protein] → Isomyristoyl-ACP (iso-C14:0ACP) + NADP+ | cytoplasm | 1.3.1.10 | SCO1814 | -
enoyl-[acyl-carrier-protein] reductase (NADPH) (iso-C12:0) | H+ + NADPH + trans-isododec-2-enoyl-[acyl-carrier protein] → Isododecanoyl-ACP (iso-C12:0ACP) + NADP+ | cytoplasm | 1.3.1.10 | SCO1814 | -
enoyl-[acyl-carrier-protein] reductase (NADPH) (iso-C10:0) | H+ + NADPH + trans-isodec-2-enoyl-[acyl-carrier protein] → Isodecanoyl-ACP (iso-C10:0ACP) + NADP+ | cytoplasm | 1.3.1.10 | SCO1814 | -
enoyl-[acyl-carrier-protein] reductase (NADPH) (iso-C8:0) | H+ + NADPH + trans-isooct-2-enoyl-[acyl-carrier protein] → Isooctanoyl-ACP (iso-C8:0ACP) + NADP+ | cytoplasm | 1.3.1.10 | SCO1814 | -
enoyl-[acyl-carrier-protein] reductase (NADPH) (iso-C6:0) | H+ + NADPH + trans-isohex-2-enoyl-[acyl-carrier protein] → Isohexanoyl-ACP (iso-C6:0ACP) + NADP+ | cytoplasm | 1.3.1.10 | SCO1814 | -
germicidine synthase (germicidin A) | 3-Oxoisohexanoyl-[acyl-carrier protein] + (2S)-ethylmalonyl-CoA + H+ → acyl carrier protein + CO2 + CoA + germicidin A | cytoplasm | - | SC2H12.20c | -
germicidine synthase (germicidin D) | 3-Oxoisohexanoyl-[acyl-carrier protein] + H+ + (S)-Methylmalonyl-CoA → acyl carrier protein + CO2 + CoA + germicidin D | cytoplasm | - | SC2H12.20c | -
3-oxoacyl-[acyl-carrier-protein] synthase (iso-C7:0) | H+ + Isovaleryl-ACP (iso-C5:0ACP) + Malonyl-[acyl-carrier protein] → 3-Oxoisoheptanoyl-[acyl-carrier protein] + acyl carrier protein + CO2 | cytoplasm | 2.3.1.179 | SCO0548 or SCO2390 or SCO1266 or SCO3248 | -
3-oxoacyl-[acyl-carrier-protein] reductase (iso-C7:0) | 3-Oxoisoheptanoyl-[acyl-carrier protein] + H+ + NADPH ⇌ (R)-3-Hydroxyisoheptanoyl-[acyl-carrier protein] + NADP+ | cytoplasm | 1.1.1.100 | fabG or fabG or SCO1346 or SCO1815 or SCI8.16 or SCO3502 or fabG or SCD31.06 or SCO6264 or SCO7266 | -
3-hydroxyacyl-[acyl-carrier-protein] dehydratase (iso-C7:0) | (R)-3-Hydroxyisoheptanoyl-[acyl-carrier protein] → H2O + trans-isohep-2-enoyl-[acyl-carrier protein] | cytoplasm | 4.2.1.58 | - | -
enoyl-[acyl-carrier-protein] reductase (NADH) (iso-C7:0) | H+ + NADH + trans-isohep-2-enoyl-[acyl-carrier protein] → Isoheptanoyl-ACP (iso-C7:0ACP) + NAD+ | cytoplasm | 1.3.1.9 | SCO1814 | -
3-oxoacyl-[acyl-carrier-protein] synthase (iso-C9:0) | H+ + Isoheptanoyl-ACP (iso-C7:0ACP) + Malonyl-[acyl-carrier protein] → 3-Oxoisononanoyl-[acyl-carrier protein] + acyl carrier protein + CO2 | cytoplasm | 2.3.1.179 | SCO0548 or SCO2390 or SCO1266 or SCO3248 | -
3-oxoacyl-[acyl-carrier-protein] reductase (iso-C9:0) | 3-Oxoisononanoyl-[acyl-carrier protein] + H+ + NADPH ⇌ (R)-3-Hydroxyisononanoyl-[acyl-carrier protein] + NADP+ | cytoplasm | 1.1.1.100 | fabG or fabG or SCO1346 or SCO1815 or SCI8.16 or SCO3502 or fabG or SCD31.06 or SCO6264 or SCO7266 | -
3-hydroxyacyl-[acyl-carrier-protein] dehydratase (iso-C9:0) | (R)-3-Hydroxyisononanoyl-[acyl-carrier protein] → H2O + trans-isonon-2-enoyl-[acyl-carrier protein] | cytoplasm | 4.2.1.58 | - | -
enoyl-[acyl-carrier-protein] reductase (NADH) (iso-C9:0) | H+ + NADH + trans-isonon-2-enoyl-[acyl-carrier protein] → Isononanoyl-ACP (iso-C9:0ACP) + NAD+ | cytoplasm | 1.3.1.9 | SCO1814 | -
3-oxoacyl-[acyl-carrier-protein] synthase (iso-C11:0) | H+ + Isononanoyl-ACP (iso-C9:0ACP) + Malonyl-[acyl-carrier protein] → 3-Oxoisoundecanoyl-[acyl-carrier protein] + acyl carrier protein + CO2 | cytoplasm | 2.3.1.179 | SCO0548 or SCO2390 or SCO1266 or SCO3248 | -
3-oxoacyl-[acyl-carrier-protein] reductase (iso-C11:0) | 3-Oxoisoundecanoyl-[acyl-carrier protein] + H+ + NADPH ⇌ (R)-3-Hydroxyisoundecanoyl-[acyl-carrier protein] + NADP+ | cytoplasm | 1.1.1.100 | fabG or fabG or SCO1346 or SCO1815 or SCI8.16 or SCO3502 or fabG or SCD31.06 or SCO6264 or SCO7266 | -
3-hydroxyacyl-[acyl-carrier-protein] dehydratase (iso-C11:0) | (R)-3-Hydroxyisoundecanoyl-[acyl-carrier protein] → H2O + trans-isoundec-2-enoyl-[acyl-carrier protein] | cytoplasm | 4.2.1.58 | - | -
enoyl-[acyl-carrier-protein] reductase (NADH) (iso-C11:0) | H+ + NADH + trans-isoundec-2-enoyl-[acyl-carrier protein] → Isoundecanoyl-ACP (iso-C11:0ACP) + NAD+ | cytoplasm | 1.3.1.9 | SCO1814 | -
3-oxoacyl-[acyl-carrier-protein] synthase (iso-C13:0) | H+ + Isoundecanoyl-ACP (iso-C11:0ACP) + Malonyl-[acyl-carrier protein] → 3-Oxoisotridecanoyl-[acyl-carrier protein] + acyl carrier protein + CO2 | cytoplasm | 2.3.1.179 | SCO0548 or SCO2390 or SCO1266 or SCO3248 | -
3-oxoacyl-[acyl-carrier-protein] reductase (iso-C13:0) | 3-Oxoisotridecanoyl-[acyl-carrier protein] + H+ + NADPH ⇌ (R)-3-Hydroxyisotridecanoyl-[acyl-carrier protein] + NADP+ | cytoplasm | 1.1.1.100 | fabG or fabG or SCO1346 or SCO1815 or SCI8.16 or SCO3502 or fabG or SCD31.06 or SCO6264 or SCO7266 | -
3-hydroxyacyl-[acyl-carrier-protein] dehydratase (iso-C13:0) | (R)-3-Hydroxyisotridecanoyl-[acyl-carrier protein] → H2O + trans-isotridec-2-enoyl-[acyl-carrier protein] | cytoplasm | 4.2.1.58 | - | -
enoyl-[acyl-carrier-protein] reductase (NADH) (iso-C13:0) | H+ + NADH + trans-isotridec-2-enoyl-[acyl-carrier protein] → Isotridecanoyl-ACP (iso-C13:0ACP) + NAD+ | cytoplasm | 1.3.1.9 | SCO1814 | -
3-oxoacyl-[acyl-carrier-protein] synthase (iso-C15:0) | H+ + Isotridecanoyl-ACP (iso-C13:0ACP) + Malonyl-[acyl-carrier protein] → 3-Oxoisopentadecanoyl-[acyl-carrier protein] + acyl carrier protein + CO2 | cytoplasm | 2.3.1.179 | SCO0548 or SCO2390 or SCO1266 or SCO3248 | -
3-oxoacyl-[acyl-carrier-protein] reductase (iso-C15:0) | 3-Oxoisopentadecanoyl-[acyl-carrier protein] + H+ + NADPH ⇌ (R)-3-Hydroxyisopentadecanoyl-[acyl-carrier protein] + NADP+ | cytoplasm | 1.1.1.100 | fabG or fabG or SCO1346 or SCO1815 or SCI8.16 or SCO3502 or fabG or SCD31.06 or SCO6264 or SCO7266 | -
3-hydroxyacyl-[acyl-carrier-protein] dehydratase (iso-C15:0) | (R)-3-Hydroxyisopentadecanoyl-[acyl-carrier protein] → H2O + trans-isopentadec-2-enoyl-[acyl-carrier protein] | cytoplasm | 4.2.1.58 | - | -
enoyl-[acyl-carrier-protein] reductase (NADH) (iso-C15:0) | H+ + NADH + trans-isopentadec-2-enoyl-[acyl-carrier protein] → Isopentadecanoyl-ACP (iso-C15:0ACP) + NAD+ | cytoplasm | 1.3.1.9 | SCO1814 | -
3-oxoacyl-[acyl-carrier-protein] synthase (iso-C17:0) | H+ + Isopentadecanoyl-ACP (iso-C15:0ACP) + Malonyl-[acyl-carrier protein] → 3-Oxoisoheptadecanoyl-[acyl-carrier protein] + acyl carrier protein + CO2 | cytoplasm | 2.3.1.179 | SCO0548 or SCO2390 or SCO1266 or SCO3248 | -
3-oxoacyl-[acyl-carrier-protein] reductase (iso-C17:0) | 3-Oxoisoheptadecanoyl-[acyl-carrier protein] + H+ + NADPH ⇌ (R)-3-Hydroxyisoheptadecanoyl-[acyl-carrier protein] + NADP+ | cytoplasm | 1.1.1.100 | fabG or fabG or SCO1346 or SCO1815 or SCI8.16 or SCO3502 or fabG or SCD31.06 or SCO6264 or SCO7266 | -
3-hydroxyacyl-[acyl-carrier-protein] dehydratase (iso-C17:0) | (R)-3-Hydroxyisoheptadecanoyl-[acyl-carrier protein] → H2O + trans-isoheptadec-2-enoyl-[acyl-carrier protein] | cytoplasm | 4.2.1.58 | - | -
enoyl-[acyl-carrier-protein] reductase (NADH) (iso-C17:0) | H+ + NADH + trans-isoheptadec-2-enoyl-[acyl-carrier protein] → Isoheptadecanoyl-ACP (iso-C17:0ACP) + NAD+ | cytoplasm | 1.3.1.9 | SCO1814 | -
acyl-(acyl carrier protein):phosphate acyltransferase (iso-C17:0) | H+ + Isoheptadecanoyl-ACP (iso-C17:0ACP) + Phosphate → acyl carrier protein + Isoheptadecanoyl-phosphate (iso-C17:0) | cytoplasm | - | - | -
acyl-phosphate:glycerol-3-phosphate acyltransferase (iso-C17:0) | Glycerol 3-phosphate + Isoheptadecanoyl-phosphate (iso-C17:0) → 1-isoheptadecanoyl-sn-glycerol 3-phosphate + H+ + Phosphate | cytoplasm | - | - | -
1-heptadecanoyl-sn-glycerol 3-phosphate O-acyltransferase (iso-C17:0) | 1-isoheptadecanoyl-sn-glycerol 3-phosphate + Isoheptadecanoyl-ACP (iso-C17:0ACP) → acyl carrier protein + 1,2-diisoheptadecanoyl-sn-glycerol 3-phosphate | cytoplasm | 2.3.1.51 | SCM10.08c or 2SCG4.01 or 2SCG1.03 or SCL24.02 or 2SCI34.12c or SC6E10.16c | -
acylphosphatase (iso-C17:0) | H2O + Isoheptadecanoyl-phosphate (iso-C17:0) → 2 H+ + Isoheptadecanoate (iso-C17:0) + Phosphate | cytoplasm | 3.6.1.7 | SC7A1.20 | -
Triacylglycerol synthase (iso-C17:0) | 1,2-Diacyl-sn-glycerol (diisoheptadecanoyl, iso-C17:0) + Isoheptadecanoyl-ACP (iso-C17:0ACP) → acyl carrier protein + Triacylglycerol (triisoheptadecanoyl, iso-C17:0) | cytoplasm | 2.3.1.20 | - | -
enoyl-[acyl-carrier-protein] reductase (NADPH) (iso-C17:0) | H+ + NADPH + trans-isoheptadec-2-enoyl-[acyl-carrier protein] → Isoheptadecanoyl-ACP (iso-C17:0ACP) + NADP+ | cytoplasm | 1.3.1.10 | SCO1814 | -
acyl-(acyl carrier protein):phosphate acyltransferase (iso-C15:0) | H+ + Isopentadecanoyl-ACP (iso-C15:0ACP) + Phosphate → acyl carrier protein + Isopentadecanoyl-phosphate (iso-C15:0) | cytoplasm | - | - | -
acyl-phosphate:glycerol-3-phosphate acyltransferase (iso-C15:0) | Glycerol 3-phosphate + Isopentadecanoyl-phosphate (iso-C15:0) → 1-isopentadecanoyl-sn-glycerol 3-phosphate + H+ + Phosphate | cytoplasm | - | - | -
1-pentadecanoyl-sn-glycerol 3-phosphate O-acyltransferase (iso-C15:0) | 1-isopentadecanoyl-sn-glycerol 3-phosphate + Isopentadecanoyl-ACP (iso-C15:0ACP) → acyl carrier protein + 1,2-diisopentadecanoyl-sn-glycerol 3-phosphate | cytoplasm | 2.3.1.51 | SCM10.08c or 2SCG4.01 or 2SCG1.03 or SCL24.02 or 2SCI34.12c or SC6E10.16c | -
acylphosphatase (iso-C15:0) | H2O + Isopentadecanoyl-phosphate (iso-C15:0) → 2 H+ + Isopentadecanoate (iso-C15:0) + Phosphate | cytoplasm | 3.6.1.7 | SC7A1.20 | -
Triacylglycerol synthase (iso-C15:0) | 1,2-Diacyl-sn-glycerol (diisopentadecanoyl, iso-C15:0) + Isopentadecanoyl-ACP (iso-C15:0ACP) → acyl carrier protein + Triacylglycerol (triisopentadecanoyl, iso-C15:0) | cytoplasm | 2.3.1.20 | - | -
enoyl-[acyl-carrier-protein] reductase (NADPH) (iso-C15:0) | H+ + NADPH + trans-isopentadec-2-enoyl-[acyl-carrier protein] → Isopentadecanoyl-ACP (iso-C15:0ACP) + NADP+ | cytoplasm | 1.3.1.10 | SCO1814 | -
enoyl-[acyl-carrier-protein] reductase (NADPH) (iso-C13:0) | H+ + NADPH + trans-isotridec-2-enoyl-[acyl-carrier protein] → Isotridecanoyl-ACP (iso-C13:0ACP) + NADP+ | cytoplasm | 1.3.1.10 | SCO1814 | -
enoyl-[acyl-carrier-protein] reductase (NADPH) (iso-C11:0) | H+ + NADPH + trans-isoundec-2-enoyl-[acyl-carrier protein] → Isoundecanoyl-ACP (iso-C11:0ACP) + NADP+ | cytoplasm | 1.3.1.10 | SCO1814 | -
enoyl-[acyl-carrier-protein] reductase (NADPH) (iso-C9:0) | H+ + NADPH + trans-isonon-2-enoyl-[acyl-carrier protein] → Isononanoyl-ACP (iso-C9:0ACP) + NADP+ | cytoplasm | 1.3.1.10 | SCO1814 | -
enoyl-[acyl-carrier-protein] reductase (NADPH) (iso-C7:0) | H+ + NADPH + trans-isohep-2-enoyl-[acyl-carrier protein] → Isoheptanoyl-ACP (iso-C7:0ACP) + NADP+ | cytoplasm | 1.3.1.10 | SCO1814 | -
alpha-amylase | 1,4-alpha-D-glucan → Maltohexaose | extracellular | - | SC10B7.21c | -
Maltodextrin glucosidase (maltohexaose) | H2O + Maltohexaose → D-Glucose + Maltopentaose | extracellular | - | aml or amlB | -
Maltodextrin glucosidase (maltopentaose) | H2O + Maltopentaose → D-Glucose + Maltotetraose | extracellular | - | aml or amlB | -
Maltodextrin glucosidase (maltotetraose) | H2O + Maltotetraose → D-Glucose + Maltotriose | extracellular | - | aml or amlB | -
acyl-CoA dehydrogenase (Isobutiryl-CoA) | FAD + Isobutyryl-CoA → 2-Methylprop-2-enoyl-CoA + FADH2 | cytoplasm | 1.3.99.12 | SCO2779 | -
hydroxylated dihydrokalafungin dimerization | 2 Hydroxylated dihydrokalafungin + NAD+ → Actinorhodin + H+ + NADH | cytoplasm | - | - | -
polyketide chain elongation 2 | Acetoacetyl-ACP (specific to actinorhodin PKS) + H+ + Malonyl-CoA → CO2 + CoA + 3,5-Dioxo-hexanoyl-[acp] | cytoplasm | - | SCO5087 and SCO5088 | -
polyketide chain elongation 3 | H+ + Malonyl-CoA + 3,5-Dioxo-hexanoyl-[acp] → CO2 + CoA + 3,5,7-Trioxo-octanoyl-[acp] | cytoplasm | - | SCO5087 and SCO5088 | -
polyketide chain elongation 4 | H+ + Malonyl-CoA + 3,5,7-Trioxo-octanoyl-[acp] → CO2 + CoA + 3,5,7,9-Tetraoxo-decanoyl-[acp] | cytoplasm | - | SCO5087 and SCO5088 | -
polyketide chain elongation 5 | H+ + Malonyl-CoA + 3,5,7,9-Tetraoxo-decanoyl-[acp] → CO2 + CoA + 3,5,7,9,11-Pentaoxo-dodecanoyl-[acp] | cytoplasm | - | SCO5087 and SCO5088 | -
polyketide chain elongation 6 | H+ + Malonyl-CoA + 3,5,7,9,11-Pentaoxo-dodecanoyl-[acp] → CO2 + CoA + 3,5,7,9,11,13-Hexaoxo-tetradecanoyl-[acp] | cytoplasm | - | SCO5087 and SCO5088 | -
polyketide chain elongation 7 | H+ + Malonyl-CoA + 3,5,7,9,11,13-Hexaoxo-tetradecanoyl-[acp] → CO2 + CoA + 3,5,7,9,11,13,15-Heptaoxo-hexadecanoyl-[acp] | cytoplasm | - | SCO5087 and SCO5088 | -
catalase | Ethanol + Hydrogen peroxide → Acetaldehyde + 2 H2O | cytoplasm | 1.11.1.6 | katA or cpeB or catB or SC2G5.25c or SCO7590 | -
L-aspartate oxidase | L-Aspartate + FAD → FADH2 + Iminoaspartate | cytoplasm | 1.4.3.16 | SCO3382 | -
carnitine monooxygenase (NADPH) | L-carnitine + H+ + NADPH + O2 → (3R)-3-Hydroxy-4-oxobutanoate + H2O + NADP+ + trimethylamine | cytoplasm | - | G_SCO2222 | -
fatty-acyl-ACP hydrolase | H2O + Hexanoyl-ACP (n-C6:0ACP) → acyl carrier protein (specific to CDA) + H+ + Hexanoate (n-C6:0) | cytoplasm | 3.1.2.14 | - | -
fatty-acid-CoA ligase (hexanoate) | ATP + CoA + Hexanoate (n-C6:0) → AMP + Hexanoyl-CoA (n-C6:0CoA) + Diphosphate | cytoplasm | 6.2.1.3 | SC2G5.17 or SC2G5.16 or SC6G10.04 or SCC24.15 or SCC77.28c or SCC46.05c or SCE36.03 or 2SC10A7.10 or StBAC16H6.18c or SC4B5.02c or SC6F7.21 or SC7A12.11 or SCO4503 or SCO6790 | -
acyl-CoA dehydrogenase (hexanoyl-CoA) | Hexanoyl-CoA (n-C6:0CoA) + O2 → Hydrogen peroxide + trans-Hex-2-enoyl-CoA | cytoplasm | - | SCE29.16c | -
hexenoyl-CoA monooxygenase | H+ + trans-Hex-2-enoyl-CoA + NADPH + O2 → trans-2,3-epoxyhexanoyl-CoA + H2O + NADP+ | cytoplasm | - | SCE29.14c | -
calcium-dependent antibiotics non-ribosomal peptide synthetase | L-4-Hydroxyphenylglycine + L-Asparagine + 3 L-Aspartate + 11 ATP + trans-2,3-epoxyhexanoyl-CoA + Glycine + L-3-methylglutamic acid + L-Serine + L-Threonine + 2 L-Tryptophan → 11 AMP + calcium-dependent antibiotics intermediate 1 + CoA + 11 H+ + 11 Diphosphate | cytoplasm | - | SCO3230 and SCO3231 and SCO3232 | -
asparagine oxygenase (calcium-dependent antibiotics) | 2-Oxoglutarate + calcium-dependent antibiotics intermediate 1 + O2 → calcium-dependent antibiotics intermediate 2 + CO2 + Succinate | cytoplasm | - | SCE29.05c | -
3-hydroxyasparagine phosphotransferase (calcium-dependent antibiotics) | ATP + calcium-dependent antibiotics intermediate 2 → ADP + calcium-dependent antibiotics 2b + H+ | cytoplasm | - | SCE29.03 | -
ferricoelichelin reductase | FADH2 + 2 Ferricoelichelin → 2 Coelichelin (unloaded) + FAD + 2 Fe2+ + 2 H+ | cytoplasm | - | - | -
Misc pseudoreaction | 0.0050002 10-Formyltetrahydrofolate + 0.022621 1,5-Diaminopentane + 0.0136928 Demethylmenaquinol + 2.57952e-05 [2Fe-2S] iron-sulfur cluster + 0.000166032 [4Fe-4S] iron-sulfur cluster + 0.00514177 5-Methyltetrahydrofolate + 7.58175e-06 Adenosylcobalamin + 0.00590067 S-Adenosyl-L-methionine + 1.64863e-05 Biotin + 0.00574634 Calcium + 0.00574634 Chloride + 0.00308669 CoA + 2.78498e-05 Co2+ + 0.000782115 Cu2+ + 0.000157606 FAD + 0.00741269 Fe2+ + 0.00861951 Fe3+ + 2.10268e-05 FMN + 1.37083e-05 Reduced FMN + 9.28391e-05 Heme A + 0.215476 potassium + 4.2281e-05 Protein N6-(lipoyl)lysine + 0.00957685 magnesium + 0.00517542 5,10-Methylenetetrahydrofolate + 0.000763548 Mn2+ + 8.12286e-06 Molybdate + 2.91591e-05 molybdopterin guanine dinucleotide + 0.0136928 Menaquinol 9 + 0.00485631 mycothiol (reduced) + 0.00355781 NAD+ + 0.00355317 NADH + 0.00318416 NADP+ + 0.00317952 NADPH + 0.000356245 nickel + 3.42216e-05 Protoheme + 0.000163618 Inorganic triphosphate + 0.0261405 Putrescine + 0.000177924 Pyridoxal 5'-phosphate + 1.02074e-06 Pyruvate + 0.00626272 Riboflavin + 0.00259467 Siroheme + 0.00478784 Sulfate + 0.0158964 Spermidine + 0.0114207 Spermine + 0.00531583 5,6,7,8-Tetrahydrofolate + 2.25555e-05 Thiamine diphosphate + 0.00255058 Undecaprenyl diphosphate + 0.000375972 Zinc → misc pseudometabolite | cytoplasm | - | - | -
ferricoelichelin reductase | 2 Ferricoelichelin + Reduced FMN → 2 Coelichelin (unloaded) + 2 Fe2+ + FMN + 2 H+ | cytoplasm | - | - | -
ferricoelichelin reductase | 2 Ferricoelichelin + Reduced riboflavin → 2 Coelichelin (unloaded) + 2 Fe2+ + 2 H+ + Riboflavin | cytoplasm | - | - | -
coelichelin Fe-loading reaction (spontaneaous) | Coelichelin (unloaded) + Fe3+ → Ferricoelichelin | extracellular | - | none (spontaneous) | -
Cuprous Oxidase (Cu+1) | 4 Cu+ + 4 H+ + O2 → 4 Cu2+ + 2 H2O | cytoplasm | - | SCE36.06 and SCE36.07 and SC4C6.22 | -
2-deoxy-D-gluconate 3-dehydrogenase | 2-Deoxy-D-gluconate + NAD+ → 2-Dehydro-3-deoxy-D-gluconate + H+ + NADH | cytoplasm | 1.1.1.125 | SCE65.12c | -
1,4-dihydroxynaphthoate isomerization (hypothetical reaction) | 1,4-Dihydroxy-6-naphthoate → 1,4-Dihydroxy-2-naphthoate | cytoplasm | - | - | -
1,4-dihydroxy-2-naphthoate nonaprenyltransferase | 1,4-Dihydroxy-2-naphthoate + H+ + all-trans-Nonaprenyl diphosphate → Demethylmenaquinol + CO2 + Diphosphate | cytoplasm | - | G_SCO4491 and ubiE | -
dimethylaniline monooxygenase | H+ + NADPH + N,N-dimethylaniline + O2 → N,N-dimethylaniline-N-oxide + H2O + NADP+ | cytoplasm | 1.14.13.8 | G_SCO0122 or G_SCO7468 | -
UDP-glucose 4-epimerase | dTDPglucose ⇌ dTDP-galactose + H+ | cytoplasm | 5.1.3.2 | SCO2988 or SCO3137 or SCE68.24c or SCH22A.17 | -
Ectoine hydroxylase | L-ectoine + H+ + NADH + O2 → 5-hydroxyectoine + H2O + NAD+ | cytoplasm | - | SCI39.14 | -
(+)-epi-isozizaene,NADPH:oxygen oxidoreductase (5-hydroxylating) | (+)-epi-Isozizaene + 2 H+ + 2 NADPH + 2 O2 → Albaflavenone + 3 H2O + 2 NADP+ | cytoplasm | 1.14.13.106 | SCO5223 | -
Cellulose exchange reaction | Cellulose (chain length 500 glc_D assumed) (cellul_e) → Cellulose (chain length 500 glc_D assumed) (cellul_e_boundary) | extracellular | - | - | -
Xylan exchange reaction | Xylan (Oat spelt) (xylan_e) → Xylan (Oat spelt) (xylan_e_boundary) | extracellular | - | - | -
fatty-acid-CoA ligase (decanoate) | ATP + CoA + Decanoate (n-C10:0) → AMP + Decanoyl-CoA (n-C10:0CoA) + Diphosphate | cytoplasm | 6.2.1.3 | SC2G5.17 or SC2G5.16 or SC6G10.04 or SCC24.15 or SCC77.28c or SCC46.05c or SCE36.03 or 2SC10A7.10 or StBAC16H6.18c or SC4B5.02c or SC6F7.21 or SC7A12.11 or SCO4503 or SCO6790 | -
fatty-acid-CoA ligase (dodecanoate) | ATP + CoA + Dodecanoate (n-C12:0) → AMP + Dodecanoyl-CoA (n-C12:0CoA) + Diphosphate | cytoplasm | 6.2.1.3 | SC2G5.17 or SC2G5.16 or SC6G10.04 or SCC24.15 or SCC77.28c or SCC46.05c or SCE36.03 or 2SC10A7.10 or StBAC16H6.18c or SC4B5.02c or SC6F7.21 or SC7A12.11 or SCO4503 or SCO6790 | -
ferrioxamine B reductase | FADH2 + 2 Ferrioxamine B → FAD + 2 Fe2+ + 2 Ferrioxamine B (unloaded) + 2 H+ | cytoplasm | - | - | -
ferrioxamine B reductase | 2 Ferrioxamine B + Reduced FMN → 2 Fe2+ + 2 Ferrioxamine B (unloaded) + FMN + 2 H+ | cytoplasm | - | - | -
ferrioxamine B reductase | 2 Ferrioxamine B + Reduced riboflavin → 2 Fe2+ + 2 Ferrioxamine B (unloaded) + 2 H+ + Riboflavin | cytoplasm | - | - | -
desferrioxamine B Fe-loading reaction (spontaneaous) | Fe3+ + Ferrioxamine B (unloaded) → Ferrioxamine B | extracellular | - | none (spontaneous) | -
ferrioxamine E reductase | FADH2 + 2 Ferrioxamine E → FAD + 2 Fe2+ + 2 Ferrioxamine E (unloaded) + 2 H+ | cytoplasm | - | - | -
ferrioxamine E reductase | 2 Ferrioxamine E + Reduced FMN → 2 Fe2+ + 2 Ferrioxamine E (unloaded) + FMN + 2 H+ | cytoplasm | - | - | -
ferrioxamine E reductase | 2 Ferrioxamine E + Reduced riboflavin → 2 Fe2+ + 2 Ferrioxamine E (unloaded) + 2 H+ + Riboflavin | cytoplasm | - | - | -
desferrioxamine E Fe-loading reaction (spontaneaous) | Fe3+ + Ferrioxamine E (unloaded) → Ferrioxamine E | extracellular | - | none (spontaneous) | -
Glutamate-1-semialdehyde 2,1-aminomutase | L-Glutamate 5-semialdehyde → 5-Amino-4-oxopentanoate | cytoplasm | 5.4.3.8 | SCF62.27 or SCO4469 | -
beta-D-glucose-6-phosphate:NAD+ 1-oxidoreductase | beta-D-glucose-6-phosphate + NAD+ ⇌ 6-phospho-D-glucono-1,5-lactone + H+ + NADH | cytoplasm | 1.1.1.363 | SCO1937 or SCO6661 | -
guanylate kinase (GMP:dATP, irreversible) | dATP + GMP → dADP + GDP | cytoplasm | 2.7.4.8 | gmk | -
Glycerophosphodiester phosphodiesterase (Glycerophosphoserine) | Glycerophosphoserine + H2O → Glycerol 3-phosphate + H+ + L-Serine | extracellular | 3.1.4.46 | SCO1565 or SC3C9.03 or SC5F1.04c | -
Glycerophosphodiester phosphodiesterase (Glycerophosphoglycerol) | Glycerophosphoglycerol + H2O → Glycerol 3-phosphate + Glycerol + H+ | extracellular | 3.1.4.46 | SCO1565 or SC3C9.03 or SC5F1.04c | -
Glycerophosphodiester phosphodiesterase (Glycerophosphoinositol) | sn-Glycero-3-phospho-1-inositol + H2O → Glycerol 3-phosphate + H+ + myo-Inositol | extracellular | 3.1.4.44 | SCO1565 or SC3C9.03 or SC5F1.04c | -
GTP cyclohydrolase III (2a5farapp) | GTP + 2 H2O → 2-Amino-5-formylamino-6-(5-phospho-D-ribosylamino)pyrimidin-4(3H)-one + H+ + Diphosphate | cytoplasm | - | SCO6655 | -
hydrogenobyrinic acid a,c-diamide synthase (glutamine-hydrolysing) | 2 ATP + 2 L-Glutamine + H2O + Hydrogenobyrinate → 2 ADP + 2 L-Glutamate + 2 H+ + Hydrogenobyrinate a,c diamide + Diphosphate | cytoplasm | 6.3.5.9 | cobB | -
Protein pseudoreaction | 0.60978 L-Alanine + 0.10195 L-Arginine + 0.18343 L-Asparagine + 0.18599 L-Aspartate + 0.08069 L-Cysteine + 0.1418 L-Glutamine + 0.25085 L-Glutamate + 0.55317 Glycine + 0.07991 L-Histidine + 0.24831 L-Isoleucine + 0.13981 L-Leucine + 0.0708 L-Lysine + 0.12059 L-Methionine + 0.13521 L-Phenylalanine + 0.37332 L-Proline + 0.21339 L-Serine + 0.26691 L-Threonine + 0.03275 L-Tryptophan + 0.06539 L-Tyrosine + 0.22152 L-Valine → 4.07557 H2O + protein pseudometabolite | cytoplasm | - | - | -
4-hydroxyphenylglycine aminotransferase | 4-Hydroxyphenylglyoxylate + L-Glutamate ⇌ L-4-Hydroxyphenylglycine + 2-Oxoglutarate | cytoplasm | - | SCO3227 | -
2-Oxogluterate dehydrogenase (NADP via ferredoxin) | 2-Oxoglutarate + CoA + NADP+ → CO2 + NADPH + Succinyl-CoA | cytoplasm | - | ((SCD20.12c and SCD20.13c) or (SCAH10.34c and SCAH10.35c)) and SCF15.02 | -
glutamate-3-methyltransferase | 5-Methyltetrahydrofolate + L-Glutamate → H+ + L-3-methylglutamic acid + 5,6,7,8-Tetrahydrofolate | cytoplasm | - | SCE8.08c | -
UDP-N-acetylmuramoylalanine--D-glutamate ligase | ATP + L-Glutamate + UDP-N-acetylmuramoyl-L-alanine → ADP + H+ + Phosphate + UDP-N-acetylmuramoyl-L-alanyl-D-glutamate | cytoplasm | 6.3.2.9 | murD | -
trans-hexaprenyltranstransferase | all-trans-Heptaprenyl diphosphate + Isopentenyl diphosphate → all-trans-Octaprenyl diphosphate + Diphosphate | cytoplasm | 2.5.1.30 | SCD20.01 | -
trans-octaprenyltranstransferase | Isopentenyl diphosphate + all-trans-Octaprenyl diphosphate → all-trans-Nonaprenyl diphosphate + Diphosphate | cytoplasm | 2.5.1.11 | SCD20.01 | -
1L-myo-inositol 2-Acetamido-2-deoxy-D-glucopyranoside synthesis (UDP-GlcNAc) | H2O + 1L-myo-Inositol 1-phosphate + UDP-N-acetyl-D-glucosamine → H+ + 1-O-[2-(Acetylamino)-2-deoxy-alpha-D-glucopyranosyl]-D-myo-Inositol + Phosphate + UDP | cytoplasm | - | 2SCD46.18 | 16554727
malonyl-[acyl-carrier protein]:L-glutamine amido-ligase (AMP-forming) | ATP + L-Glutamine + H2O + Malonyl-[acyl-carrier protein] → AMP + L-Glutamate + 2 H+ + Malonamoyl-[acyl-carrier protein] + Diphosphate | cytoplasm | - | - | -
Malonyl-[ACP] methyltransferase | S-Adenosyl-L-methionine + Malonyl-[acyl-carrier protein] → S-Adenosyl-L-homocysteine + Malonyl-[acyl-carrier protein] methyl ester | cytoplasm | - | - | -
3-Oxo-glutaryl-[ACP] methyl ester synthase | H+ + Malonyl-[acyl-carrier protein] + Malonyl-[acyl-carrier protein] methyl ester → acyl carrier protein + CO2 + 3-Oxo-glutaryl-[acyl-carrier protein] methyl ester | cytoplasm | - | SCO0548 or SCO2390 or SCO1266 or SCO3248 | -
murein crosslinking transpeptidase 1A:(A2pm->D-ala) | two linked disacharide pentapeptide murein units (uncrosslinked, middle of chain) → D-Alanine + two disacharide linked murein units, pentapeptide crosslinked tetrapeptide (A2pm->D-ala) (middle of chain) | cytoplasm | - | SCH69.17 or SC6G9.32 or SCO2608 or SCO2090 | -
glycerol techoic acid synthesis (D-ala, n=25) | N-Acetyl-D-glucosamine + 25 D-Alanine + 25 ATP + 25 CDPglycerol + UDP-N-acetyl-D-mannosamine → 25 AMP + 25 CMP + glycerol teichoic acid (n=25), unlinked, D-ala substituted + 26 H+ + 25 Diphosphate + UDP | cytoplasm | - | - | -
Cell wall pseudoreaction | 0.003536 glycerol teichoic acid (n=25), unlinked, unsubstituted + 0.003536 glycerol teichoic acid (n=25), unlinked, D-ala substituted + 0.003536 glycerol teichoic acid (n=25), unlinked, glucose substituted + 0.02984 two linked disacharide tetrapeptide murein units (uncrosslinked, middle of chain) + 0.030136 two disacharide linked murein units, tetrapeptide corsslinked tetrapeptide (A2pm->D-ala) (middle of chain) + 0.083227 UDP-N-acetyl-D-glucosamine + 0.166453 UDPgalactose → cell wall pseudometabolite + 0.24968 H+ + 0.24968 UDP | cytoplasm | - | - | -
murein crosslinking transpeptidase 1B:(A2pm->A2pm) | two linked disacharide pentapeptide murein units (uncrosslinked, middle of chain) → D-Alanyl-D-alanine + two disacharide linked murein units, pentapeptide corsslinked tripeptide (A2pm->A2pm) (middle of chain) | cytoplasm | - | SCH69.17 or SC6G9.32 | -
murein crosslinking transpeptidase 1A:(A2pm->D-ala) | three linked disacharide pentapeptide murein units (uncrosslinked, middle of chain) → 2 D-Alanine + three disacharide linked murein units (pentapeptide crosslinked tetrapeptide (A2pm->D-ala) tetrapeptide corsslinked tetrapeptide (A2pm->D-ala)) (middle of chain) | cytoplasm | - | SCH69.17 or SC6G9.32 or SCO2608 or SCO2090 | -
murein D,D-carboxypeptidase (murein5px4px4p) | H2O + three disacharide linked murein units (pentapeptide crosslinked tetrapeptide (A2pm->D-ala) tetrapeptide corsslinked tetrapeptide (A2pm->D-ala)) (middle of chain) → D-Alanine + three disacharide linked murein units (tetrapeptide crosslinked tetrapeptide (A2pm->D-ala) & tetrapeptide corsslinked tetrapeptide (A2pm->D-ala)) (middle of chain) | cytoplasm | 3.4.16.4 | SCO2090 or SCO2608 or SCE9.15c or SCO3811 or SCD6.17c or SC5G8.15c or SC9B2.18c or SC4G1.16c or SCBAC25F8.13c | -
murein D,D-carboxypeptidase (murein5p5p) | H2O + two linked disacharide pentapeptide murein units (uncrosslinked, middle of chain) → D-Alanine + two linked disacharide pentapeptide and tetrapeptide murein units (uncrosslinked, middle of chain) | cytoplasm | 3.4.16.4 | SCO2090 or SCO2608 or SCE9.15c or SCO3811 or SCD6.17c or SC5G8.15c or SC9B2.18c or SC4G1.16c or SCBAC25F8.13c | -
murein D,D-carboxypeptidase (murein5p3p) | H2O + two linked disacharide pentapeptide and tripeptide murein units (uncrosslinked, middle of chain) → D-Alanine + two linked disacharide tetrapeptide and tripeptide murein units (uncrosslinked, middle of chain) | cytoplasm | 3.4.16.4 | SCO2090 or SCO2608 or SCE9.15c or SCO3811 or SCD6.17c or SC5G8.15c or SC9B2.18c or SC4G1.16c or SCBAC25F8.13c | -
(E)-4-hydroxy-3-methylbut-2-en-1-yl-diphosphate:oxidized flavodoxin oxidoreductase | Oxidized flavodoxin + 1-hydroxy-2-methyl-2-(E)-butenyl 4-diphosphate + H2O + H+ ⇌ 2-C-methyl-D-erythritol 2,4-cyclodiphosphate + Reduced flavodoxin | cytoplasm | 1.17.7.3 | ispG or ispG | -
Maltodextrin glucosidase (maltoheptaose) | H2O + Maltoheptaose → D-Glucose + Maltohexaose | extracellular | - | aml or amlB | -
Aldehyde dehydrogenase (NAD+) | ATP + CoA + Methylmalonate → AMP + (R)-Methylmalonyl-CoA + Diphosphate | cytoplasm | - | SCC24.15 | -
MMYSYN1 | Acetyl-CoA + malonyl-MmyA → acetoacetyl-MmyA + CO2 + CoA | cytoplasm | - | SCP1233B | -
MMYSYN2 | acetoacetyl-MmyA + pentose intermediate → MmyA + butenolide intermediate | cytoplasm | - | SCP1233 | -
MMYSYN3 | butenolide intermediate → methylenomycin C | cytoplasm | - | - | -
MMSYNA | methylenomycin C → methylenomycin A | cytoplasm | - | - | -
MMSYNB | methylenomycin C → CO2 + methylenomycin B | cytoplasm | - | none (spontaneous) | -
Nicotinate phosphoribosyltransferase | H+ + Nicotinate + 5-Phospho-alpha-D-ribose 1-diphosphate → Nicotinate D-ribonucleotide + Diphosphate | cytoplasm | 2.4.2.11 | SCJ1.20 or SCE19A.17 | -
5'-nucleotidase (dIMP) | dIMP + H2O → Deoxyinosine + Phosphate | extracellular | 3.1.3.5 | SCD84.19 | -
ornithine N-hydroxylase (NADPH) | NADPH + O2 + Ornithine → H2O + N5-hydroxy-L-ornithine + NADP+ | cytoplasm | 1.14.13.196 | G_SCO0498 or G_SCO6434 | -
phosphoadenylyl-sulfate reductase (mycothiol) | 2 mycothiol (reduced) + 3'-Phosphoadenylyl sulfate → 2 H+ + Mycothione + Adenosine 3',5'-bisphosphate + Sulfite | cytoplasm | 1.8.4.8 | SCO6100 | -
phosphinothricin N-acetyltransferase | Acetyl-CoA + L-phosphinothricin → CoA + H+ + N-acetylphosphinothricin | cytoplasm | 2.3.1.183 | G_SCO3203 | -
Pyridoxal 5-phosphate synthase | Dihydroxyacetone phosphate + L-Glutamine + D-Ribulose 5-phosphate → L-Glutamate + 3 H2O + H+ + Phosphate + Pyridoxal 5'-phosphate | cytoplasm | - | SCL2.12c and SCL2.13c | -
L-prolyladenylate synthase | ATP + H+ + L-Proline → Diphosphate + L-prolyl-AMP | cytoplasm | - | SCO5891 | -
L-prolyladenylate-PCP transaminoacylase | peptidyl carrier protein (redO) + L-prolyl-AMP → AMP + H+ + L-prolyl-[peptidyl carrier protein] (redO) | cytoplasm | - | SCO5889 | -
L-prolyl-RedO oxidase | 2 FAD + L-prolyl-[peptidyl carrier protein] (redO) → 2 FADH2 + H+ + L-pyrrolyl-[peptidyl carrier protein] (redO) | cytoplasm | - | redW | -
pyrrole-2-carboxyl intermediate transferase | redX-ketoacyl synthases domain + L-pyrrolyl-[peptidyl carrier protein] (redO) → peptidyl carrier protein (redO) + L-pyrrolyl-redX-ketoacyl synthases domain | cytoplasm | - | redX | -
peptidyl-carrier-protein phosphodiesterase (redO) | peptidyl carrier protein (redO) + H2O → Apo-[acyl-carrier-protein] + H+ + Pantetheine 4'-phosphate | cytoplasm | 3.1.4.14 | SCJ4.27 | -
peptidyl-carrier protein synthase (redO) | Apo-[acyl-carrier-protein] + CoA → peptidyl carrier protein (redO) + H+ + Adenosine 3',5'-bisphosphate | cytoplasm | 2.7.8.7 | SCO5883 | -
beta-keto-beta-pyrrolyl-propanoyl-[acyl-carrier-protein] synthase | H+ + Malonyl-[acyl-carrier protein] (specific to RED(redN)) + L-pyrrolyl-redX-ketoacyl synthases domain → redX-ketoacyl synthases domain + CO2 + beta-keto-beta-pyrrolyl-propanoyl-[acyl-carrier-protein] (redN) | cytoplasm | - | redX and SCO5890 | -
L-serine acyltransferase/alpha-oxoamine synthase | beta-keto-beta-pyrrolyl-propanoyl-[acyl-carrier-protein] (redN) + L-Serine → acyl carrier protein (specific to RED(redN)) + CO2 + H2O + 4-Hydroxy-2,2'-bipyrrole-5-methanol | cytoplasm | - | SCO5890 | -
4-hydroxy-2,2'-bipyrrole-5-methanol methyltransferase | S-Adenosyl-L-methionine + 4-Hydroxy-2,2'-bipyrrole-5-methanol → S-Adenosyl-L-homocysteine + H+ + 4-methoxy-2,2'-bipyrrole-5-methanol | cytoplasm | - | SCO5895 | -
4-methoxy-2,2'-bipyrrole-5-methanol dehydrogenase | 4-methoxy-2,2'-bipyrrole-5-methanol + NAD+ → H+ + 4-Methoxy-2,2'-bipyrrole-5-carbaldehyde + NADH | cytoplasm | - | - | -
R11662 | 2-Methyl-3-n-amyl-pyrrole + ATP + 4-Methoxy-2,2'-bipyrrole-5-carbaldehyde → Prodigiosin + ADP + Phosphate | cytoplasm | - | SCO5896 | -
undecylprodigiosin synthase | ATP + H2O + 4-Methoxy-2,2'-bipyrrole-5-carbaldehyde + 2-Undecylpyrrole → AMP + 2 H+ + 2 Phosphate + undecylprodigiosin | cytoplasm | - | SCO5896 | -
4-hydroxy-2,2'-bipyrrole-5-methanal:NAD+ oxidoreductase | 4-Hydroxy-2,2'-bipyrrole-5-methanol + NAD+ → H+ + 4-Hydroxy-2,2'-bipyrrole-5-carbaldehyde + NADH | cytoplasm | - | SCO5882 | -
ribonucleoside-diphosphate reductase (ADP) (mycothiol) | ADP + 2 mycothiol (reduced) → dADP + H2O + Mycothione | cytoplasm | 1.17.4.1 | (SCO5225 and SCO5226) or nrdJ | -
ribonucleoside-diphosphate reductase (GDP) (mycothiol) | GDP + 2 mycothiol (reduced) → dGDP + H2O + Mycothione | cytoplasm | 1.17.4.1 | (SCO5225 and SCO5226) or nrdJ | -
ribonucleoside-diphosphate reductase (CDP) (mycothiol) | CDP + 2 mycothiol (reduced) → dCDP + H2O + Mycothione | cytoplasm | 1.17.4.1 | (SCO5225 and SCO5226) or nrdJ | -
ribonucleoside-diphosphate reductase (UDP) (mycothiol) | 2 mycothiol (reduced) + UDP → dUDP + H2O + Mycothione | cytoplasm | 1.17.4.1 | (SCO5225 and SCO5226) or nrdJ | -
D-sorbitol oxidase | O2 + D-Sorbitol → D-Fructose + Hydrogen peroxide | cytoplasm | - | aldo | -
Triacylglycerol synthase (n-C12:0) | 1,2-Diacyl-sn-glycerol (didodecanoyl, n-C12:0) + Dodecanoyl-[acyl-carrier protein] → acyl carrier protein + Triacylglycerol (tridodecanoyl, n-C12:0) | cytoplasm | 2.3.1.20 | - | -
Triacylglycerol synthase (n-C14:0) | 1,2-Diacyl-sn-glycerol (ditetradecanoyl, n-C14:0) + Tetradecanoyl-[acp] → acyl carrier protein + Triacylglycerol (tritetradecanoyl, n-C14:0) | cytoplasm | 2.3.1.20 | - | -
Triacylglycerol synthase (n-C14:1) | 1,2-Diacyl-sn-glycerol (ditetradec-7-enoyl, n-C14:1) + cis-tetradec-7-enoyl-[acyl-carrier protein] (n-C14:1) → acyl carrier protein + Triacylglycerol (tritetradec-7-enoyl, n-C14:1) | cytoplasm | 2.3.1.20 | - | -
Triacylglycerol synthase (n-C16:0) | 1,2-Diacyl-sn-glycerol (dihexadecanoyl, n-C16:0) + Hexadecanoyl-[acp] → acyl carrier protein + Triacylglycerol (trihexadecanoyl, n-C16:0) | cytoplasm | 2.3.1.20 | - | -
Triacylglycerol synthase (n-C16:1) | 1,2-Diacyl-sn-glycerol (dihexadec-9-enoyl, n-C16:1) + cis-hexadec-9-enoyl-[acyl-carrier protein] (n-C16:1) → acyl carrier protein + Triacylglycerol (trihexadec-9-enoyl, n-C16:1) | cytoplasm | 2.3.1.20 | - | -
Triacylglycerol synthase (n-C18:0) | 1,2-Diacyl-sn-glycerol (dioctadecanoyl, n-C18:0) + Octadecanoyl-ACP (n-C18:0ACP) → acyl carrier protein + Triacylglycerol (trioctadecanoyl, n-C18:0) | cytoplasm | 2.3.1.20 | - | -
Triacylglycerol synthase (n-C18:1) | 1,2-Diacyl-sn-glycerol (dioctadec-11-enoyl, n-C18:1) + cis-octadec-11-enoyl-[acyl-carrier protein] (n-C18:1) → acyl carrier protein + Triacylglycerol (trioctadec-11-enoyl, n-C18:1) | cytoplasm | 2.3.1.20 | - | -
glycerol teichoic acid synthesis (no sub, n=25) | N-Acetyl-D-glucosamine + 25 CDPglycerol + UDP-N-acetyl-D-mannosamine → 25 CMP + glycerol teichoic acid (n=25), unlinked, unsubstituted + 26 H+ + UDP | cytoplasm | - | - | -
glycerol teichoic acid synthesis (n=25, glucose sub) | N-Acetyl-D-glucosamine + 25 CDPglycerol + UDP-N-acetyl-D-mannosamine + 25 UDPglucose → 25 CMP + glycerol teichoic acid (n=25), unlinked, glucose substituted + 51 H+ + 26 UDP | cytoplasm | - | - | -
uroporphyrin-III methyltransferase | S-Adenosyl-L-methionine + Uroporphyrinogen I → S-Adenosyl-L-homocysteine + H+ + Precorrin 1 | cytoplasm | 2.1.1.107 | SCL11.09c or SCE68.15c | -
xylitol oxidase | O2 + Xylitol → Hydrogen peroxide + D-Xylulose | cytoplasm | 1.1.3.41 | aldo | -
L-aspartate oxidase | L-Aspartate + Menaquinone 9 → Iminoaspartate + Menaquinol 9 | cytoplasm | 1.4.3.16 | SCO3382 | -
fumarate reductase (menaquione-9) | Fumarate + Menaquinol 9 → Menaquinone 9 + Succinate | cytoplasm | 1.3.99.1 | sdhA and SCM10.10c and SCM10.12c | -
4-hydroxymandelate oxidase | (S)-4-Hydroxymandelate + Menaquinone 9 → 4-Hydroxyphenylglyoxylate + Menaquinol 9 | cytoplasm | - | SCE63.05 | -
Butyryl-CoA dehydrogenase | Isobutyryl-CoA + Menaquinone 9 → 2-Methylprop-2-enoyl-CoA + Menaquinol 9 | cytoplasm | 1.3.99.3 | SCI30A.11 or SCO2774 or SCO6787 | -
L-Lactate dehydrogenase (menaquinone) | L-Lactate + Menaquinone 9 → Menaquinol 9 + Pyruvate | cytoplasm | 1.1.2.3 | SCF81.22 or (SCF43A.05 and SCF43A.06 and SCF43A.07) | -
pyruvate dehydrogenase (acetyl-transferring) | H+ + lipoamide + Pyruvate → S-Acetyldihydrolipoamide + CO2 | cytoplasm | 1.2.4.1 | SCO2183 or aceE or aceE or 2SCG18.16c or 2SCG18.17c or SCO3816 or SCO3817 or SCO3830 or SCO3831 | -
Butyryl-CoA dehydrogenase | Isovaleryl-CoA + Menaquinone 9 → 3-Methylbut-2-enoyl-CoA + Menaquinol 9 | cytoplasm | 1.3.99.3 | SCI30A.11 or SCO2774 or SCO6787 | -
Ubiquinol:ferricytochrome-c oxidoreductase | 2 Ferricytochrome c + ubiquinol-8 ⇌ 2 Ferrocytochrome c + Ubiquinone | cytoplasm | - | SCO2150 and SCO2149 and (qcrB3 or SCO2148 or SCO7120) | -
cytochrome aa3 oxidase (2 protons) | 2 Ferrocytochrome c + 0.5 O2 → 2 Ferricytochrome c + H2O | cytoplasm | 1.9.3.1 | SCC22.16c and SCO2156 and (SCO7234 or SCO2155) and SCO2151 and SCC22.12 and G_SCO2154 | -
ATP:[L-glutamate:ammonia ligase (ADP-forming)] adenylyltransferase | ATP + [L-Glutamate:ammonia ligase (ADP-forming)] → Adenylyl-[L-glutamate:ammonia ligase (ADP-forming)] + Diphosphate | cytoplasm | 2.7.7.42 | SCO2234 | -
[L-glutamate:ammonia ligase (ADP-forming)]-O4-(5'-adenylyl)-L-tyrosine:phosphate adenylyltransferase | Adenylyl-[L-glutamate:ammonia ligase (ADP-forming)] + Phosphate → ADP + [L-Glutamate:ammonia ligase (ADP-forming)] | cytoplasm | 2.7.7.89 | SCO2234 | -
acyl-[acyl-carrier-protein] synthetase  (n-C12:0) | acyl carrier protein (specific to RED(redL)) + ATP + Dodecanoate (n-C12:0) → AMP + Dodecanoyl-ACP (n-C12:0ACP) (redL) + Diphosphate | cytoplasm | 6.2.1.20 | SCO5892 | -
3-oxoacyl-[acyl-carrier-protein] synthase (n-C14:0) | Dodecanoyl-ACP (n-C12:0ACP) (redL) + H+ + Malonyl-CoA → 3-Oxotetradecanoyl-[acyl-carrier protein] + CO2 + CoA | cytoplasm | 2.3.1.179 | SCO5892 | -
glycine acyltransferase/alpha-oxoamine synthase | 3-Oxotetradecanoyl-[acyl-carrier protein] + Glycine → acyl carrier protein (specific to RED(redL)) + CO2 + H2O + 4-Keto-2-undecylpyrroline | cytoplasm | - | SCO5892 | -
dodecanoyl imtermediate transferase | acyl carrier protein (specific to RED(redL)) + Dodecanoyl-ACP (n-C12:0ACP) (redQ) → acyl carrier protein (specific to RED(redQ)) + Dodecanoyl-ACP (n-C12:0ACP) (redL) | cytoplasm | - | SCO5892 | -
2-undecyl-4-pyrrolinone reductase/dehydratase | H+ + NADH + 4-Keto-2-undecylpyrroline → H2O + NAD+ + 2-Undecylpyrrole | cytoplasm | - | SCO5893 | -
4-keto-2-undecylpyrroline, NADPH: oxidoreductase | H+ + NADPH + 4-Keto-2-undecylpyrroline → H2O + NADP+ + 2-Undecylpyrrole | cytoplasm | - | SCO5893 | -